# 3-acetyloctanal synthase
KEGG ortholog K21428
Symbol: pigD
EC: 2.2.1.12

## Reactions catalysed
  Pyruvate + trans-2-Octenal <=> (S)-3-Acetyloctanal + CO2 (R11141)

## Pathways
  Prodigiosin biosynthesis (map00333)
  Metabolic pathways (map01100)
  Biosynthesis of secondary metabolites (map01110)

## Modules
  Prodigiosin biosynthesis, L-proline => prodigiosin (M00837)

## Functional classification
  Enzymes > 2. Transferases > 2.2  Transferring aldehyde or ketonic groups > 2.2.1  Transketolases and transaldolases > 2.2.1.12  3-acetyloctanal synthase

## Cross-references
  COG: COG0028

## References
  Williamson NR et al. Biosynthesis of the red antibiotic, prodigiosin, in Serratia: identification of a novel 2-methyl-3-n-amyl-pyrrole (MAP) assembly pathway, definition of the terminal condensing enzyme, and implications for undecylprodigiosin biosynthesis in Streptomyces. Mol Microbiol 56:971-89 (2005) doi:10.1111/j.1365-2958.2005.04602.x
